Organism: Shewanella halifaxensis (strain HAW-EB4)

Sub-pathway: (R)-pantoate from 3-methyl-2-oxobutanoate
Step 1 of 2: 3-methyl-2-oxobutanoate hydroxymethyltransferase, gene panB (Shal_0750), UniProt B0TTI2, EC 2.1.2.11
  (6R)-5,10-methylene-5,6,7,8-tetrahydrofolate + 3-methyl-2-oxobutanoate + H2O = 2-dehydropantoate + (6S)-5,6,7,8-tetrahydrofolate [RHEA:11824]
  Cofactors: Mg(2+)
  Location: Cytoplasm
  Function: Catalyzes the reversible reaction in which hydroxymethyl group from 5,10-methylenetetrahydrofolate is transferred onto alpha-ketoisovalerate to form ketopantoate.
  Evidence for the pathway: by sequence model

Sub-pathway: (R)-pantothenate from (R)-pantoate and beta-alanine
Step 1 of 1: Pantothenate synthetase, gene panC (Shal_0749), UniProt B0TTI1, EC 6.3.2.1
  (R)-pantoate + beta-alanine + ATP = (R)-pantothenate + AMP + diphosphate + H(+) [RHEA:10912]
  Location: Cytoplasm
  Evidence for the pathway: by sequence model

Pathway: (R)-pantothenate biosynthesis (cofactor biosynthesis) in Shewanella halifaxensis (strain HAW-EB4).
